Caption: Targeting the redox–mitochondria–autophagy–inflammation axis: novel strategies for the treatment of CVDs. Activating or inhibiting redox-mediated signaling pathways provides a unique opportunity to develop novel therapeutic targets for the prevention and treatment of various CVDs. MitoQ and CoQ10 neutralize ROS such as superoxide (O2•−) and the hydroxyl radical (•OH) to prevent pathological redox signaling. Small molecules such as micheliolide, bardoxolone methyl and dimethyl fumarate (DMF) bolster Nrf2 levels to drive Nrf2-mediated responses that include upregulated antioxidant defenses (superoxide dismutase (SOD), glutathione peroxide (GPx), thioredoxin (Trx) and heme-oxygenase-1 (HO1)). Additionally, metformin, berberine and melatonin stimulate autophagy via activation of AMPK, ULK1, HIF-1α and LC3 to lessen inflammatory responses. SS-31 inhibits mitochondrial ROS production, thereby improving mitochondrial biogenesis, whilst Mdivi-1 blocks both inflammation and mitochondrial dysfunction. These are some of the newer strategies to lessen oxidative stress and inflammation in the quest for more targeted approaches to lessen CVD. Created in BioRender. Pervin, M.; de Haan, J.B. (2025) https://BioRender.com
Paper: Dysregulated Redox Signaling and Its Impact on Inflammatory Pathways, Mitochondrial Dysfunction, Autophagy and Cardiovascular Diseases. Mehnaz Pervin, et al. Antioxidants (Basel). 2025 Nov;14(11). PMC12649175, F5
Pathway figure: Targeting the redox–mitochondria–autophagy–inflammation axis: novel strategies for the treatment of CVDs
